EC 6.2.1.45: E1 ubiquitin-activating enzyme (BRENDA) (part 2 of 3)
Reaction: ATP + ubiquitin + [E1 ubiquitin-activating enzyme]-L-cysteine = AMP + diphosphate + S-ubiquitinyl-[E1 ubiquitin-activating enzyme]-L-cysteine

Jaremko, M.; Jaremko, L.; Nowakowski, M.; Wojciechowski, M.; Szczepanowski, R.H.; Panecka, R.; Zhukov, I.; Bochtler, M.; Ejchart, A. NMR structural studies of the first catalytic half-domain of ubiquitin activating enzyme (2014), J. Struct. Biol., 185, 69-78.
Organisms: Mus musculus
Protein: Uba1 (Q02053)
Reaction and mechanism: ATP + ubiquitin + [E1 ubiquitin-activating enzyme]-L-cysteine = AMP + diphosphate + S-ubiquitinyl-[E1 ubiquitin-activating enzyme]-L-cysteine (E1 consumes ATP and converts ubiquitin to a transfer-competent, enzyme-bound thioester. The reaction begins with ubiquitin-adenylate formation and the release of diphosohate. The active site cysteine of the E1 then displaces the AMP leading to a ubiquitin-E1 thioester complex)
Natural substrates and products: E1 consumes ATP and converts ubiquitin to a transfer-competent, enzyme-bound thioester. The reaction begins with ubiquitin-adenylate formation and the release of diphosohate. The active site cysteine of the E1 then displaces the AMP leading to a ubiquitin-E1 thioester complex
Crystal structure: NMR structural studies of the first catalytic cysteine half domain FCCH, interaction studies of FCCH and the other catalytic E1 domain SCCH, second catalytic cysteine half-domain. The E1 has several domains, an adenylation domain, composed of an active and inactive adenylation subdomains, and a catalytic cysteine domain, and smaller accessory domains: a four helix bundle and a ubiquitin fold domain. NMR cannot detect interactions between the FCCH and ubiquitin, or betweenween FCCH and SCCH if they are on separate poypeptide chains
Names used: ubiquitin-activating enzyme E1

Carvalho, A.F.; Pinto, M.P.; Grou, C.P.; Vitorino, R.; Domingues, P.; Yamao, F.; Sa-Miranda, C.; Azevedo, J.E. High-yield expression in Escherichia coli and purification ofmouse ubiquitin-activating enzyme E1 (2012), Mol. Biotechnol., 51, 254-261.
Organisms: Mus musculus
Reaction and mechanism: ATP + ubiquitin + [E1 ubiquitin-activating enzyme]-L-cysteine = AMP + diphosphate + S-ubiquitinyl-[E1 ubiquitin-activating enzyme]-L-cysteine (in the ATP-dependent activation reaction, ubiquitin is covalently attached to a cysteine residue of the E1 component through a thiol ester bond)
Substrates and products: ATP + ubiquitin + [ubiquitin-activating protein E1]-L-cysteine -> AMP + diphosphate + [ubiquitin-activating protein E1]-S-ubiquitinyl-L-cysteine; E1 activity is assesssed by the capacity of the enzyme to form a thiol ester conjugate with ubiquitin in an ATP-dependent process and to transfer this activated ubiquitin molecule to an conjugating enzyme
Localisation: cytosol; soluble
Source tissue: liver
pH optimum: 7.2 (assay at)
Temperature optimum: 37 °C (assay at)
Storage: -70°C, recombinant enzyme, no detectable loss of activity; -70°C, the storage of the recombinant mouse E1 does not result in a detectable denaturation of the enzyme
Cloning: expresion in Escherichia coli; expressed in Escherichia coli BL21(DE3) using pET28-mE1 plasmid
Purification: recombinant protein, HIS-Select nickel affinity chromatography, further steps, ion exchange chromatography, followed by gel filtration
Application: synthesis (510 mg of histidine-tagged mouse ubiquitin-activating enzyme E1 can be easily obtained from a 1 l Escherichia coli culture. A low temperature during the protein induction step is critical to obtain an active enzyme)
Names used: ubiquitin-activating enzyme (E1)

Salvat, C.; Acquaviva, C.; Scheffner, M.; Robbins, I.; Piechaczyk, M.; Jariel-Encontre, I. Molecular characterization of the thermosensitive E1 ubiquitin-activating enzyme cell mutant A31N-ts20. Requirements upon different levels of E1 for the ubiquitination/degradation of the various protein substrates in vivo (2000), Eur. J. Biochem., 267, 3712-3722.
Organisms: Mus musculus
Function: physiological function (in mouse embryo fibroblast cell A31N-ts20, which is thermosensitive for ubiquitin-activating enzyme E1, the enzymatic activity of the enzyme is heat-inactivatable in vitro; and a major mechanism responsible for E1 inactivation in vivo consists of accelerated destruction. In vivo, ubiquitination of the various protein substrates in A31N-ts20 cells requires different amounts of E1 enzyme)
Source tissue: A31N-ts20 cell (mouse embryo fibroblast cell, thermosensitive for ubiquitin-activating enzyme E1)
Names used: E1 ubiquitin-activating enzyme

Swanson, R.; Hochstrasser, M. A viable ubiquitin-activating enzyme mutant for evaluating ubiquitin system function in Saccharomyces cerevisiae (2000), FEBS Lett., 477, 193-198.
Organisms: Saccharomyces cerevisiae
Variants: isolation of a mutant in ubiquitin-activiting enzyme Uba1. The mutation alters sensitivity to various environmental stresses and reduces wild-type Uba1 protein function. Protein modification by ubiquitin is strongly impaired in the mutant, inhibiting degradation of ubiquitin-proteasome pathway substrates as well as ubiquitin-dependent but proteasome-independent degradation of membrane receptors
Names used: Uba1

Lu, X.; Olsen, S.K.; Capili, A.D.; Cisar, J.S.; Lima, C.D.; Tan, D.S. Designed semisynthetic protein inhibitors of Ub/Ubl E1 activating enzymes (2010), J. Am. Chem. Soc., 17, 1748-1749.
Organisms: Schizosaccharomyces pombe
Inhibitors (-): 5'-[[(L-cysteinylglycylglycyl)sulfamoyl]amino]-5'-deoxyadenosine (inhibits Uba1-S-Ub thioester formation in a dose-dependent manner. The inhibitor is highly selective for its cognate E1 enzyme and does not inhibit the corresponding non-cognate E1s)
Names used: Ub E1 activating enzyme

Pickart, C.M.; Kasperek, E.M.; Beal, R.; Kim, A. Substrate properties of site-specific mutant ubiquitin protein (G76A) reveal unexpected mechanistic features of ubiquitin-activating enzyme (E1) (1994), J. Biol. Chem., 269, 7115-7123.
Organisms: Bos taurus
Substrates and products: ATP + ubiquitin + [ubiquitin-activating protein E1]-L-cysteine -> AMP + diphosphate + [ubiquitin-activating protein E1]-S-ubiquitinyl-L-cysteine; ATP + ubiquitin mutant G76A + [ubiquitin-activating protein E1]-L-cysteine -> AMP + diphosphate + [ubiquitin-activating protein E1]-S-(ubiquitin mutant G76A)yl-L-cysteine (product: mutant ubiquitin G76A, bearing a Gly to Ala substitution at the COOH terminus is a substrate for El enzyme. Ubiquitin G76A supports PPI-ATP exchange with 500fold decrease in kcat/Km compared to wild-type ubiquitin, does not produce detectable AMP-Ub with native El, produces stoichiometric AMP-Ub with thiol-blocked El, gives a stoichiometric burst of ATP consumption with either native or thiol-blocked El, support El-ubiquitin thiol ester formation with native El, and supports several downstream reactions of the proteolytic pathway with a 20% decrease to the rate of wild type ubiquitin)
Source tissue: erythrocyte

Lao, T.; Chen, S.; Sang, N. Two mutations impair the stability and function of ubiquitin-activating enzyme (E1) (2012), J. Cell. Physiol., 227, 1561-1568.
Organisms: Mus musculus
Substrates and products: ATP + ubiquitin + [ubiquitin-activating protein E1]-L-cysteine -> AMP + diphosphate + [ubiquitin-activating protein E1]-S-ubiquitinyl-L-cysteine
Source tissue: A31N-ts20 cell (mouse embryo fibroblast cell, thermosensitive for ubiquitin-activating enzyme E1)
Variants: A189T (improved stability and activity compared to mutant A189T/W714C, but when incubated at 39°C, cells expressing the mutant show increased apoptotic rate ompared to wild-type. Mutant is able to monoubiquitinate histone H2A and to support growth of TS20 cells at 39°C. Compared to mutant A189T/W714C, mutation A189T significantly improves the ubiquitination-dependent disposal of HIF-1alpha); A189T/W714C (mutant protein is less stable than its wildtype counterpart, and restrictive temperature of 39°C accelerates its degradation)

Wee, K.E.; Lai, Z.; Auger, K.R.; Ma, J.; Horiuchi, K.Y.; Dowling, R.L.; Dougherty, C.S.; Corman, J.I.; Wynn, R.; Copeland, R.A. Steady-state kinetic analysis of human ubiquitin-activating enzyme (E1) using a fluorescently labeled ubiquitin substrate (2000), J. Protein Chem., 19, 489-498.
Organisms: Homo sapiens
Substrates and products: ATP + Oregon Green-labeled ubiquitin + [ubiquitin-activating protein E1]-L-cysteine -> AMP + diphosphate + [ubiquitin-activating protein E1]-S-(Oregon Green-labeled ubiquitinyl)-L-cysteine (enzyme efficiently accepts ubiquitin substrate fluorescently labeled by Oregon Green); ATP + ubiquitin + [ubiquitin-activating protein E1]-L-cysteine -> AMP + diphosphate + [ubiquitin-activating protein E1]-S-ubiquitinyl-L-cysteine
Inhibitors (-): [ubiquitin carrier protein Ubc4]-L-cysteine
Ki: 0.0035 mM for [ubiquitin carrier protein Ubc4]-L-cysteine (pH 7.5, 25°C)
KM: 0.00017 mM for ubiquitin (pH 7.5, 25°C); 0.00017 mM for Oregon Green-labeled ubiquitin (pH 7.5, 25°C); 0.0047 mM for ATP (pH 7.5, 25°C)
Subunits: monomer (1 * 117300, calculated)
Molecular weight: 112000 Da (analytical ultracentrifugation); 117300 Da (1 * 117300, calculated)
Cloning: expression in baculoviral system

Wang, J.; Taherbhoy, A.M.; Hunt, H.W.; Seyedin, S.N.; Miller, D.W., Miller, D.J.; Huang, D.T.; Schulman, B.A. Crystal structure of UBA2ufd-Ubc9: Insights into E1-E2 interactions in Sumo pathways (2010), PLoS ONE, 1, e15805.
Organisms: Saccharomyces cerevisiae
Protein: UBA2 (P52488) (isoform UBA2)
Crystal structure: crystal structures of the C-terminal ubiquitin fold domain from yeast Uba2 alone and in complex with E2 enzyme Ubc9. Uba2 undergoes remarkable conformational changes during the reaction. The structure of the Uba2 domain-Ubc9 complex reveals interactions unique to Sumo E1 and E2. Comparison with a previous Ubc9-E3 complex structure demonstrates overlap between Uba2 and E3 binding sites on Ubc9, indicating that loading with Sumo and E3-catalyzed transfer to substrates are strictly separate steps
Names used: UBA2

Nino, C.A.; Prucca, C.G.; Chaparro, J.; Lujan, H.D.; Wasserman, M. The ubiquitin-activating enzyme (E1) of the early-branching eukaryote Giardia intestinalis shows unusual proteolytic modifications and play important roles during encystation (2012), Acta Trop., 123, 39-46.
Organisms: Giardia intestinalis, Giardia intestinalis ATCC 50803
Protein: GL50803_0010661 (A8BBP6) [Giardia intestinalis, Giardia intestinalis ATCC 50803]
Natural substrates and products: ATP + ubiquitin + [E1 ubiquitin-activating enzyme]-L-cysteine -> AMP + diphosphate + S-ubiquitinyl-[E1 ubiquitin-activating enzyme]-L-cysteine [Giardia intestinalis, Giardia intestinalis ATCC 50803]
Cofactors: ATP [Giardia intestinalis]
Metals and ions: Mg2+ (required) [Giardia intestinalis]
Function: malfunction (lethality of RNA antisense silencing of Giardia E1) [Giardia intestinalis]; physiological function (enzyme E1 is an essential gene for parasite viability and is implicated in encystation.Enzyme overexpression greatly increases the encystation rate, indicating a relationship between E1 and Giardia differentiation) [Giardia intestinalis]
Expression: the enzyme expression (both at mRNA and protein levels) is regulated during encystation [Giardia intestinalis]
Localisation: cytoplasm (the enzyme localizes at spots within the cytoplasm, this pattern changes during encystation into a diffuse localization throughout the cytoplasm of encysting cells. E1 localizes in mature cysts at cytoplasmic spots and in the cyst wall) [Giardia intestinalis]
Source tissue: cyst (the enzyme localizes at spots within the cytoplasm. This pattern changes during encystation into a diffuse localization throughout the cytoplasm of encysting cells. E1 localizes in mature cysts at cytoplasmic spots and in the cyst wall) [Giardia intestinalis]; the enzyme expression (both at mRNA and protein levels) is regulated during encystation [Giardia intestinalis]; trophozoite (E1 localizes in the trophozoites in a precise pattern bound to small granules or vesicles) [Giardia intestinalis]
Post-translational modification: proteolytic modification (the enzyme is proteolytically processed mainly into two fragments of 68 kDa (N-terminal) and 47 kDa (C-terminal)) [Giardia intestinalis]
Variants: RNA antisense silencing of Giardia E1. Overexpression of E1 greatly increases the encystation rate [Giardia intestinalis]
Subunits: dimer (1 * 68000 + 1 * 47000, the enzyme is proteolytically processed mainly into two fragments of 68 kDa (N-terminal) and 47 kDa (C-terminal)) [Giardia intestinalis]
Molecular weight: 47000 Da (1 * 68000 + 1 * 47000, the enzyme is proteolytically processed mainly into two fragments of 68 kDa (N-terminal) and 47 kDa (C-terminal)) [Giardia intestinalis]; 68000 Da (1 * 68000 + 1 * 47000, the enzyme is proteolytically processed mainly into two fragments of 68 kDa (N-terminal) and 47 kDa (C-terminal)) [Giardia intestinalis]; 114000 Da (complete E1 protein, native PAGE) [Giardia intestinalis]
pH optimum: 7.5 (assay at) [Giardia intestinalis]
Temperature optimum: 25 °C (assay at) [Giardia intestinalis]
Cloning: overexpression of N-terminally or C-terminally HA-tagged enzyme in Giardia intestinalis trophozoites [Giardia intestinalis]
Names used: E1 [Giardia intestinalis]; Ubiquitin-activating enzyme [Giardia intestinalis]; ubiquitin-conjugating enzyme [Giardia intestinalis]

Nakayama, T.; Yuasa, E.; Kanemaru, A.; Saito, M.; Saitoh, H. Construction of a mouse Aos1-Uba2 chimeric SUMO-E1 enzyme, mAU, and its expression in baculovirus-insect cells (2014), Bioengineered, 5, 133-137.
Organisms: Mus musculus
Natural substrates and products: ATP + ubiquitin + [E1 ubiquitin-activating enzyme]-L-cysteine -> AMP + diphosphate + S-ubiquitinyl-[E1 ubiquitin-activating enzyme]-L-cysteine
Substrates and products: chimeric mutant Aos1-Uba2 SUMO-E1 enzyme shows SUMO-E1 activity. The E1 enzyme catalyzes the formation of a thioester-linked complex between SUMO and the E2 enzyme. This process is initiated by activation of the carboxyl terminus of SUMO by adenylation, followed by a thioesterification reaction in which SUMO is conjugated to a cysteine residue at the active site of Uba2 in the E1 enzyme. SUMO is then transferred to the active site cysteine of the E2 enzyme, Ubc9, via a trans-thioesterification reaction. A SUMO-charged E2 enzyme and substrate are finally bound with or without the assistance of a distinct class of SUMO E3-ligases, resulting in the activated SUMO bound to the substrate through an isopeptide linkage
Cofactors: ATP
Metals and ions: Mg2+ (required)
Variants: construction of a mouse Aos1-Uba2 chimeric SUMO(small ubiquitin-related modifier)-E1 enzyme, mAU. The SUMO-E1 enzyme consists of two subunits, a heterodimer of activation of Smt3p 1 (Aos1) and ubiquitin activating enzyme 2 (Uba2), which resembles the N- and C-terminal halves of ubiquitin E1 (Uba1), the functional domains appear to be arranged in a fashion similar to Uba1. mAU has SUMO-E1 activity, indicating that mAU can be expressed in baculovirus-insect cells and represents a suitable source of SUMO-E1, enzymatic mechanism and structure of SUMO-E1, overview
Molecular weight: 130000 Da (recombinant His6-tagged chimeric mutant Aos1-Uba2 SUMO-E1 enzyme mAU, gel filtration)
Cloning: recombinant expression of His6-tagged chimeric mutant Aos1-Uba2 SUMO-E1 enzyme mAU in Spodoptera frugiperda Sf9 insect cells via baculovirus transformation, mAU has SUMO-E1 activity. Recombinant expression of GST-tagged mAU in Escherichia coli
Purification: recombinant His-tagged chimeric mutant Aos1-Uba2 SUMO-E1 enzyme mAU from insect cells by nickel affinity chromatography
Names used: UBA2; ubiquitin activating enzyme 2

Xie, S.T. Expression, purification, and crystal structure of N-terminal domains of human ubiquitin-activating enzyme (E1) (2014), Biosci. Biotechnol. Biochem., 78, 1542-1549.
Organisms: Homo sapiens
Protein: UBA1 (P22314)
Natural substrates and products: ATP + ubiquitin + [E1 ubiquitin-activating enzyme]-L-cysteine -> AMP + diphosphate + S-ubiquitinyl-[E1 ubiquitin-activating enzyme]-L-cysteine
Cofactors: ATP
Metals and ions: Mg2+ (required)
Inhibitors (-): 4[4-(5-nitro-furan-2-ylmethylene)-3,5-dioxo-pyrazolidin-1-yl]-benzoic acid ethyl ester (i.e. PYR-41)
Function: sequence and structure comparisons, overview; physiological function (ubiquitin-activating enzyme (E1) is a key regulator in protein ubiquitination, which lies on the upstream of the ubiquitin-related pathways and determines the activation of the downstream enzyme cascade)
Subunits: the enzyme N-terminal domains contain inactive adenylation domain (IAD) and the first catalytic cysteine half-domain (FCCH). The IAD domain covers from Met1 to Glu204 and Val295 to Ile439 and that the FCCH domain covers from Glu205 to Gln294. The structure of ubiquitin E1 consists of four different domain blocks, overview. The enzyme forms a pseudo-dimer
Crystal structure: purified recombinant N-terminal enzyme domains comprising residues 1-439, hanging drop vapor diffusion method, mixing of 0.0015 ml of 15 mg/ml protein in 10mM Tris-HCl, pH 8.0, 150mM NaCl, and 2 mM DTT, with 0.0015 ml of reservoir solution containing 0.1 M Na3-citrate, pH 5.6, and 3.2 M NH4Ac, microseeding, 3 days, 21°C, X-ray diffraction structure determination and analysis at 2.75 A resolution
Cloning: recombinant expression of N-terminally His6-tagged N-terminal domains of the enzyme, residues 1-439, in Escherichia coli strain BL21(DE3) from vector pETDuet-1
Purification: recombinant His-tagged N-terminal enzyme domains from Escherichia coli strain BL21(DE3) by nickel affinity chromatography, anion exchange chromatography, tag cleavage by 3C protease, another step of nickel affinity chromatography, followed by gel filtration
Names used: E1; Ubiquitin-activating enzyme

Miao, H.X.; Qin, Y.H.; Ye, Z.X.; Hu, G.B. Molecular characterization and expression analysis of ubiquitin-activating enzyme E1 gene in Citrus reticulata (2013), Gene, 513, 249-259.
Organisms: Citrus reticulata
Protein: cv. Wuzishatangju (seedless) and cv. Shatangju (seedy), single copy gene CrUBE1
Natural substrates and products: ATP + ubiquitin + [E1 ubiquitin-activating enzyme]-L-cysteine -> AMP + diphosphate + S-ubiquitinyl-[E1 ubiquitin-activating enzyme]-L-cysteine
Cofactors: ATP
Metals and ions: Mg2+ (required)
Function: evolution (5 amino acids and 8 bases are different in cDNA and DNA sequences of CrUBE1 between Wuzishatangju and Shatangju, respectively); metabolism (ubiquitin-activating enzyme E1 catalyzes the first step in the ubiquitination reaction, which targets a protein for degradation via a proteasome pathway. The enzyme plays an important role in metabolic processes); the enzyme has six ATP binding sites, one catalytic residue, and one E2 binding domain; physiological function (UBE1s catalyze the first steps in the ubiquitin conjugation cascade and are potentially involved in compatible pollination and ubiquitinmediated S-RNase degradation)
Expression: up-regulated (self pollination induces the enzyme in cv. Wuzishatangju)
Source tissue: anther (expression level of the CrUBE1 gene in anthers of cv. Shatangju is approximately 10fold higher than in anthers of cv. Wuzishatangju); carpel (high enzyme expression level); filament (very low expression); flower bud; leaf (very low expression); leaf bud; semi-quantitative and quantitative expressio analysis of the enzyme in different tissues of the two cultivars, o verview, the highest expression level of CrUBE1 is detected in pistils at 7 days after self pollination of cv.Wuzishatangju, which is approximately 5fold higher than at the starting point; petal (very low expression); plant ovary; stigma; style (very low expression)
Subunits: x * 49280, sequence calculation
Molecular weight: 49280 Da (x * 49280, sequence calculation)
pI: 5.44 (sequence calculation)
Cloning: gene CrUBE1, genotyping, DNA and amino acid sequence determination and analysis, sequence comparisons, semi-quantitative RT-PCR and quantitative real-time PCR enzyme expression anayses, recombinant expression in Pichia pastoris strain GS115
Names used: UBE1; ubiquitin-activating enzyme E1

Chang, T.; Huang, Y.; Ou, Y. The role of ginsenosides in inhibiting ubiquitin activating enzyme (E1) activity (2014), J. Funct. Foods, 7, 462-470.
Organisms: Homo sapiens
Natural substrates and products: ATP + ubiquitin + [E1 ubiquitin-activating enzyme]-L-cysteine; comment, then products: E1-activating enzyme activates ubiquitin via an adenylated intermediate and catalyzes its transfer to an E2 enzyme AMP + diphosphate + S-ubiquitinyl-[E1 ubiquitin-activating enzyme]-L-cysteine
Substrates and products: ATP + ubiquitin + [E1 ubiquitin-activating enzyme]-L-cysteine E1-activating enzyme activates ubiquitin via an adenylated intermediate and catalyzes its transfer to an E2 enzyme; products: AMP + diphosphate + S-ubiquitinyl-[E1 ubiquitin-activating enzyme]-L-cysteine; ATP + ubiquitin + [E1 ubiquitin-activating enzyme]-L-cysteine E1 activates ubiquitin or an ubiquitin-like protein and transfers it to the E2-conjugating enzyme; products: AMP + diphosphate + S-ubiquitinyl-[E1 ubiquitin-activating enzyme]-L-cysteine
Cofactors: ATP dependent on
Metals and ions: Mg2+ required
Activators (+): ginsenoside Rb1 increases ubiquitination on E1 enzyme, from Panax ginseng roots, a traditional herbal medicine or food; ginsenoside Rb2 increases ubiquitination on E1 enzyme, from Panax ginseng roots, a traditional herbal medicine or food; ginsenoside Rc increases ubiquitination on E1 enzyme, from Panax ginseng roots, a traditional herbal medicine or food; ginsenoside Rd increases ubiquitination on E1 enzyme, from Panax ginseng roots, a traditional herbal medicine or food
Inhibitors (-): ginsenoside Re inhibits ubiquitin-activating enzyme, from Panax ginseng roots, a traditional herbal medicine or food; ginsenoside Rg1 inhibit ubiquitin-activating enzyme, from Panax ginseng roots, a traditional herbal medicine or food, causes 89.2% inhibition at 0.05 mM
Subunits: x * 42000, recombinant mRFP-enzyme, SDS-PAGE
Molecular weight: 42000 x * 42000, recombinant mRFP-enzyme, SDS-PAGE
Temperature optimum: 37 assay at
Cloning: recombinant expression of mRFP-enzyme in Escherichia coli strain DH5alpha, linking of ubiquitin to the C-terminus of RFP through a peptide bond
Purification: recombinant mRFP-enzyme from Escherichia coli strain DH5alpha by combined anion exchange/affinity chromatography and gel filtration
Application: medicine functional foods, e.g. ginsenoside Rg1 in Panax ginseng root, targeting the ubiquitin-activating enzyme (E1) of the ubiquitin-proteasome pathway as anti-tumour agents are considered to be important for cancer chemoprevention
Names used: E1; ubiquitin activating enzyme
Organism: eight human E1s
pH Optimum: 7.6 assay at
IC50 (mM): 0.0035 recombinant enzyme, pH 7.6, 37°C Homo sapiens ginsenoside Rg1 0.0628 recombinant enzyme, pH 7.6, 37°C Homo sapiens ginsenoside Re

Zhu, Z.; Yang, F.; Zhang, K.; Cao, W.; Jin, Y.; Wang, G.; Mao, R.; Li, D.; Guo, J.; Liu, X.; Zheng, H. Comparative proteomic analysis of wild-type and SAP domain-mutant Foot-and-mouth disease virus (FMDV)-infected porcine cells identifies the ubiquitin-activating enzyme UBE1 required for virus replication (2015), J. Proteome Res., 14, 4194-4206.
Organisms: Sus scrofa
Function: physiological function (comparative proteomic analysis of wild-type and SAP domain-mutant Foot-and-mouth disease virus-infected porcine cells identifies the ubiquitin-activating enzyme UBE1 required for virus replication. Overexpression of the enzyme UBE1 enhances the replication of the virus, and knockdown of UBE1 decreases virus replication. te virus manipulates UBE1 for increased viral replication, and the SAP domain is involved in this process, overview)
Source tissue: SK6 cell
Names used: UBE1; Ubiquitin-activating enzyme

Bialas, J.; Groettrup, M.; Aichem, A. Conjugation of the ubiquitin activating enzyme UBE1 with the ubiquitin-like modifier FAT10 targets it for proteasomal degradation (2015), PLoS ONE, 10, e0120329.
Organisms: Homo sapiens
Natural substrates and products: ATP + ubiquitin + [E1 ubiquitin-activating enzyme]-L-cysteine -> AMP + diphosphate + S-ubiquitinyl-[E1 ubiquitin-activating enzyme]-L-cysteine
Function: metabolism (the ubiquitin E1 activating enzyme ubiquitin-activating enzyme 1 (UBE1) is a putative substrate of FAT10. The ubiquitin-like modifier HLA-F adjacent transcript 10 (FAT10) directly targets its substrates for proteasomal degradation by becoming covalently attached via its C-terminal diglycine motif to internal lysine residues of its substrate proteins. UBE1 and FAT10 formed a stable isopeptide linkage. The conjugation machinery consists of the bispecific E1 activating enzyme ubiquitin-like modifier activating enzyme 6 (UBA6), the likewise bispecific E2 conjugating enzyme UBA6-specific E2 enzyme 1 (USE1), and possibly E3 ligases, overview. UBE1 and FAT10 form a stable non-reducible conjugate, FAT10ylation of UBE1 depends on the diglycine motif of FAT10); conjugation of the ubiquitin activating enzyme UBE1 with the ubiquitin-like modifier FAT10 targets it for proteasomal degradation. UBE1 uses Cys632 in the active site; physiological function (ubiquitin-activating enzyme 1 does not act as a second E1 activating enzyme for ubiquitin-like modifier HLA-F adjacent transcript but FAT10ylation of UBE1 leads to its proteasomal degradation)
Localisation: cytoplasm
Source tissue: HEK-293 cell
Post-translational modification: conjugation of the ubiquitin activating enzyme UBE1 with the ubiquitin-like modifier FAT10 targets it for proteasomal degradation
Variants: C632A (generation of an active site cysteine mutant of HA-UBE1)
Cloning: HEK293 cells are transiently co-transfected with expression plasmids for HA-UBE1, the HA-tagged active site cysteine mutant UBE1 C632A, a His3-FLAG-tagged FAT10, a His3-FLAG-tagged FAT10 mutant lacking a diglycine motif at the C-terminus, or a His3-FLAG-tagged lysine-less FAT10 mutant
Names used: UBE1; ubiquitin activating enzyme; ubiquitin-activating enzyme 1

Ungermannova, D.; Parker, S.J.; Nasveschuk, C.G.; Wang, W.; Quade, B.; Zhang, G.; Kuchta, R.D.; Phillips, A.J.; Liu, X. Largazole and its derivatives selectively inhibit ubiquitin activating enzyme (E1) (2012), PLoS ONE, 7, e29208.
Organisms: Homo sapiens, Schizosaccharomyces pombe
Natural substrates and products: ATP + ubiquitin + [E1 ubiquitin-activating enzyme]-L-cysteine -> AMP + diphosphate + S-ubiquitinyl-[E1 ubiquitin-activating enzyme]-L-cysteine [Homo sapiens, Schizosaccharomyces pombe]
Cofactors: ATP [Homo sapiens, Schizosaccharomyces pombe]
Metals and ions: Mg2+ (required) [Homo sapiens, Schizosaccharomyces pombe]
Inhibitors (-): (3E)-4-[(5R,8S)-5-methyl-6,9,13-trioxo-8-(propan-2-yl)-10-oxa-3,17-dithia-7,14,19,20-tetraazatricyclo[14.2.1.1~2,5~]icosa-1(18),2(20),16(19)-trien-11-yl]but-3-en-1-yl octanoate [Homo sapiens, Schizosaccharomyces pombe]; (5R,8S)-11-ethenyl-5-methyl-8-(propan-2-yl)-10-oxa-3,17-dithia-7,14,19,20-tetraazatricyclo[14.2.1.1~2,5~]icosa-1(18),2(20),16(19)-triene-6,9,13-trione [Homo sapiens, Schizosaccharomyces pombe]; (5R,8S)-5-methyl-11-[(1E)-6-oxotridec-1-en-1-yl]-8-(propan-2-yl)-10-oxa-3,17-dithia-7,14,19,20-tetraazatricyclo[14.2.1.1~2,5~]icosa-1(18),2(20),16(19)-triene-6,9,13-trione [Homo sapiens, Schizosaccharomyces pombe]; (5R,8S)-5-methyl-8-(propan-2-yl)-11-[(1E)-4-sulfanylbut-1-en-1-yl]-10-oxa-3,17-dithia-7,14,19,20-tetraazatricyclo[14.2.1.1~2,5~]icosa-1(18),2(20),16(19)-triene-6,9,13-trione [Homo sapiens, Schizosaccharomyces pombe]; largazole (largazole and its ester and ketone analogues selectively inhibit human UBA1 enzyme and inhibit ubiquitin conjugation to cyclin-dependent kinase inhibitor p27Kip1 and TRF1 in vitro, mechanism of E1 inhibition, overview. Largazole and its derivatives specifically inhibit the adenylation step of the E1 reaction while having no effect on thioester bond formation between ubiquitin and E1. Upon incubation with E1, largazole or largazole ester reduce the amount of ubiquitin molecules that are transferred from E1 to E2 in a dose-dependent fashion. E1 inhibition appears to be specific to human E1. Largazole analogues do not significantly inhibit SUMO E1) [Homo sapiens]; largazole and its ester and ketone analogues selectively inhibit ubiquitin conjugation to p27Kip1 and TRF1 in vitro, but the inhibition appears to be specific to human E1. Largazole analogues do not significantly inhibit Uba1p [Schizosaccharomyces pombe]; S-[(3E)-5-hydroxy-7-({[(4R)-4-{[(3S)-2-methoxy-4-methylpent-1-en-3-yl]carbamoyl}-4-methyl[4,5-dihydro[2,4'-bi-1,3-thiazole]]-2'-yl]methyl}amino)-7-oxohept-3-en-1-yl] octanethioate [Homo sapiens, Schizosaccharomyces pombe]; trichostatin A [Schizosaccharomyces pombe]
pH optimum: 7.5 (assay at) [Homo sapiens, Schizosaccharomyces pombe]
Temperature optimum: 30 °C (assay at) [Homo sapiens, Schizosaccharomyces pombe]
Cloning: recombinant baculovirus-mediated expression of the GST-tagged enzyme in Hi5 insect cells using the pFastBacHTA vector [Homo sapiens]
Purification: recombinant GST-tagged enzyme from Hi5 insect cells by glutathione affinity chromatography, tag cleavage by thrombin, and gel filtration [Homo sapiens]
Names used: E1 [Homo sapiens, Schizosaccharomyces pombe]; SUMO E1 [Homo sapiens]; Uba1 [Homo sapiens]; UBA1p [Schizosaccharomyces pombe]; ubiquitin E1 [Homo sapiens]; Ubiquitin-activating enzyme [Homo sapiens, Schizosaccharomyces pombe]

Liu, H.Y.; Pfleger, C.M. Mutation in E1, the ubiquitin activating enzyme, reduces Drosophila lifespan and results in motor impairment (2013), PLoS ONE, 8, e32835.
Organisms: Drosophila melanogaster
Natural substrates and products: ATP + ubiquitin + [E1 ubiquitin-activating enzyme]-L-cysteine -> AMP + diphosphate + S-ubiquitinyl-[E1 ubiquitin-activating enzyme]-L-cysteine
Cofactors: ATP
Metals and ions: Mg2+ (required)
Function: malfunction (identification of loss-of-function mutations in the Drosophila ubiquitin activating enzyme, the most upstream enzyme in the ubiquitin pathway. Loss of only one functional copy of E1 caused a significant reduction in adult lifespan. Rare homozygous hypomorphic E1 mutants reach adulthood, but mutants exhibit further reduced lifespan and show inappropriate Ras activation in the brain. Removing just one functional copy of Ras restores the lifespan of heterozygous E1 mutants to that of wild-type flies and increase the survival of homozygous E1 mutants. E1 homozygous mutants also show severe motor impairment involved in early mortality. Phenotypes, detailed overview)
Localisation: cytosol
Source tissue: brain
Variants: genotyping-phenotyping
Cloning: genotyping-phenotyping
Names used: E1; Uba1; ubiquitin activating enzyme

Qin, Z.; Cui, B.; Jin, J.; Song, M.; Zhou, B.; Guo, H.; Qian, D.; He, Y.; Huang, L. The ubiquitin-activating enzyme E1 as a novel therapeutic target for the treatment of restenosis (2016), Atherosclerosis, 247, 142-153 .
Organisms: Homo sapiens
Protein: UBA1 (P22314)
Natural substrates and products: ATP + ubiquitin + [E1 ubiquitin-activating enzyme]-L-cysteine -> AMP + diphosphate + S-ubiquitinyl-[E1 ubiquitin-activating enzyme]-L-cysteine
Cofactors: ATP
Metals and ions: Mg2+ (required)
Inhibitors (-): PYR-41 (an Uba1 inhibitor)
Function: malfunction (local delivery of potent chemical UBA1 inhibitor PYR-41 and UBA1 shRNA lentivirus both result in a substantial decrease in intimal hyperplasia at 2 weeks and 4 weeks after balloon injury. UBA1 inhibition also reduces Ki-67 positive cell percentage and inflammatory response in the carotid artery wall. In vitro UBA1 inhibition is able to ameliorate TNF-alpha-induced nuclear factor-kappa B (NF-kappaB) activation by reducing IkappaB degradation in vascular smooth muscle cells (VSMCs). UBA1 inhibition also leads to the accumulation of short-lived proteins such as p53, p21 and c-jun, which may account for the UBA1 inhibition-induced cell cycle delay. Thus, VSMCs proliferation is blocked. UBA1 inhibition effectively suppresses neointimal thickening through its anti-proliferative and anti-inflammatory effects); metabolism (the ubiquitin-activating enzyme E1 (UBA1, E1) is the apex of the ubiquitin proteasome pathway); physiological function (the ubiquitin-activating enzyme E1 (UBA1) plays a critical role in protein degradation and in pathological processes. UBA1 participates the development of vascular restenosis)
Application: drug development (the ubiquitin-activating enzyme E1 is a therapeutic target for the treatment of restenosis); medicine (the ubiquitin-activating enzyme E1 is a therapeutic target for the treatment of restenosis)
Names used: E1; Uba1; ubiquitin-activating enzyme E1